Pathway figure: Proposed mechanisms by which PPARB/D regulates VLDLR levels and hepatic steatosis.PparB/D deficiency may result in an increase in VLDLR levels and hepatic steatosis through several mechanisms
Paper: Hepatic regulation of VLDL receptor by PPARβ/δ and FGF21 modulates non-alcoholic fatty liver disease. Mohammad Zarei, et al. Mol Metab. 2018 Feb;8:117-131. PMC5985050, F8
Possible Homo sapiens genes, matched automatically to the figure's text: MICE, FGF21, VLDLR, TG, EIF2A, ATF4, FGFR1

Caption: Proposed mechanisms by which PPARβ/δ regulates VLDLR levels and hepatic steatosis.Pparβ/δ deficiency may result in an increase in VLDLR levels and hepatic steatosis through several mechanisms. The activation of HRI caused by Pparβ/δ deficiency (reference ) and by activators of this kinase (BTdCPU) may increase the levels of VLDLR through the eIF2α-ATF4 pathway. ER stress can also activate the eIF2α-ATF4 pathway leading to an increase in the expression of VLDLR and FGF21. This hormone suppresses the eIF2α-ATF4 pathway through a negative feedback mechanism and thereby it also regulates the levels of VLDLR. ER stress also enhances the activity of Nrf2, a transcription factor reported to upregulate the expression of Fgf21 (reference ). Fructose feeding increases the levels of ROS and the activity of Nrf2 providing a mechanism for the increase of the levels of VLDLR. All these mechanisms may result in an increase in the levels of VLDLR causing hepatic steatosis. TG: triglyceride.
